Possible Homo sapiens genes, matched automatically to the figure's text: MAS1, RHOA, ROCK2, NIT2

Caption: In endothelial cells, Ang-(1-7) activates eNOS via AKT to produce nitric oxide. Ang-(1-7) also stimulates production of vasodilators such as prostacyclin (PGI2) and prostaglandin (PGE2) via enhancement of phospholipase A2 (PLA2) activity and arachidonic acid (AA) release. Ang-(1-7) via Mas1 counter-regulates Ang II effects by increasing expression of anti-ageing protein klotho which consequently activates Nrf2/HO-1 pathway and activation of c-Src, ERK1/2 and NADPH oxidase (Nox) by enhancing SHP-2 phosphorylation. In smooth muscle cells, Ang-(1-7) via Mas1 receptor opposes Ang II-induced contraction and oxidative stress by attenuating RhoA/ROCK2 signalling, PLC and NADPH activation. Ang-(1-7) also suppresses Ang II-induced proliferation and inflammation by inhibiting MAPKs (ERK1/2, p38MAPK and JNK), MMP-8 and NFκB signalling. AKT, serine threonine specific protein kinase; Ang II, angiotensin II; Ang-(1-7), angiotensin-(1-7); AT1R, angiotensin two type one receptor; ERK1/2, extracellular regulated kinase one and two; HO-1, haem oxygenase one; JNK, c-Jun N-terminal kinases; MAPK, mitogen-activated protein kinase; Mas1, mas1 receptor; MMP-8, matrix metalloproteinase 8; NADPH, nicotinamide adenine dinucleotide phosphate; NFkB, nuclear factor kappa B; Nrf2, nuclear factor erythroid 2-related factor 2; PLC, phospholipase C; RhoA/ROCK2, RAAS homolog family member A/Rho associated coiled-coil containing protein kinase 2; ROS, reactive oxygen species; SHP-2, small heterodimer partner 2.
Paper: ACE2/Ang-(1-7)/Mas1 axis and the vascular system: vasoprotection to COVID-19-associated vascular disease. Jithin Kuriakose, et al. Clin Sci (Lond). 2021 Jan;135(2):387-407. PMC7846970, F3
Pathway figure: ACE2/Ang-(1-7)/Mas1 axis and the vascular system: vasoprotection to COVID-19-associated vascular disease
